New insights into Wnt signaling alterations in amyotrophic lateral sclerosis: a potential therapeutic target?
New insights into Wnt signaling alterations in amyotrophic lateral sclerosis: a potential therapeutic target?. Carlos González-Fernández, et al. Neural Regen Res. 2020 Sep;15(9):1580-1589. PMC7437582, Figure 1

Schematic overview of Wnt signaling pathways.(A) In the canonical Wnt pathway, the absence of Wnt signal leads to proteasomal degradation of β‐catenin mediated by a multiprotein destruction complex including GSK-3β and CK1α kinases, responsible of β‐catenin phosphorylation. The binding of the Wnt ligand to its Fz receptor and to LRP5/6 co-receptor leads to the recruitment of DVL together with the destruction complex to the cell membrane. As a consequence, GSK-3β and CK1α mediated phosphorylation of β-catenin is inhibited, and the stabilized β-catenin is translocated to the nucleus where it serves as co-activator for Tcf/LEF transcription factors. (B) In the non-canonical Wnt/Ca2+signaling pathway, the binding of Wnt ligands to their specific receptors activates PLC, leading to intracellular Ca2+ release and the subsequent activation of PKC and CaMKII which, in turn, regulate NF-AT transcription factor and gene expression. (C) In the non-canonical Wnt/PCP signaling pathway, the interaction of Wnt ligand with the receptor triggers a signaling cascade that involves small Rho-family GTPases and downstream effectors such as JNK and ROCK, which in turn modulate cytoskeleton organization and gene expression (modified from Gonzalez-Fernandez et al., 2016a). CaMKII: Calcium-calmodulin-dependent protein kinase II; CK1α: β‐catenin phosphorylation casein kinase 1; DVL: Dishevelled; Fz: Frizzled; GSK-3β: glycogen synthase kinase 3β; NF-AT: nuclear transcription factor of activated T-cells; PKC: protein kinase C; Tcf: T cell factor family.

Possible Homo sapiens genes, matched automatically to the figure's text: CTNNB1, RYK, PTK7, APC, CAT
